Phytochemical and Pharmacological Role of Liquiritigenin and Isoliquiritigenin From Radix Glycyrrhizae in Human Health and Disease Models.
Phytochemical and Pharmacological Role of Liquiritigenin and Isoliquiritigenin From Radix Glycyrrhizae in Human Health and Disease Models. Mahesh Ramalingam, et al. Front Aging Neurosci. 2018;10:348. PMC6221911, FIGURE 1

Diagrammatic representation of pathological phenotypes (depression, dementia, inflammation, oxidative stress, amyloid plaque, neurotransmitter deficits, Lewy aggregation, ER stress, mitochondrial deficits, and cell death) and underlying molecular pathways that could be involved in Alzheimer’s and Parkinson’s disease. Pathways regulated by isoliquiritigenin (ILG) and liquiritigenin (LG) were labeled as green and red lines, respectively. Pathways targeted by both ILG and LG were colored as black line. Arrows (↓) denote stimulation and bars (⊥) denote inhibition by ILG (green), LG (red), and both (black). PD related pathways include MAO (monoamine oxidase), and Lewy aggregation. AD related pathways include amyloid plaque formation and AChE (acetylcholine esterase). Other pathological processes are related to both AD and PD, thus could be therapeutic targets by ILG or LG. The scheme was generated by using Pathway Builder Tool.

Text mining of the figure suggests these Homo sapiens genes: ACHE, BDNF, MTOR, NOTCH2, PARP1, RNF146, BCL2
